A mathematical model

Component Arg
  values: Arg = 100 micromolar
  d(Arg)/dtime = k_1 * Fe3_Arg + k_4 * Fe2_Arg + S - (k1 * Arg * Fe3 + k4 * Arg * Fe2)
  S = k1 * Arg * Fe3 + k4 * Arg * Fe2 - (k_1 * Fe3_Arg + k_4 * Fe2_Arg)
Component Fe3
  values: Fe3 = 0.045 micromolar
  d(Fe3)/dtime = k_1 * Fe3_Arg + k14 * Fe3_NO + k13 * Fe2_NO * O2 + k8 * Fe3_NOHA - (k1 * Arg * Fe3 + k2 * Fe3 + k_8 * NOHA * Fe3)
Component Fe3_Arg
  values: Fe3_Arg = 0 micromolar
  d(Fe3_Arg)/dtime = k1 * Fe3 * Arg - (k_1 * Fe3_Arg + k3 * Fe3_Arg)
Component Fe2
  values: Fe2 = 0 micromolar
  d(Fe2)/dtime = k2 * Fe3 + k_4 * Fe2_Arg + k9 * Fe2_NOHA - (k4 * Fe2 * Arg + k_9 * Fe2 * NOHA)
Component Fe2_Arg
  values: Fe2_Arg = 0 micromolar
  d(Fe2_Arg)/dtime = k3 * Fe3_Arg + k_5 * Fe3_O2_Arg + k4 * Fe2 * Arg - (k5 * Fe2_Arg * O2 + k_4 * Fe2_Arg)
Component Fe3_O2_Arg
  values: Fe3_O2_Arg = 0 micromolar
  d(Fe3_O2_Arg)/dtime = k5 * Fe2_Arg * O2 - (k6 * Fe3_O2_Arg + k_5 * Fe3_O2_Arg)
Component Fe3_NOHA
  values: Fe3_NOHA = 0 micromolar
  d(Fe3_NOHA)/dtime = k6 * Fe3_O2_Arg + k_8 * Fe3 * NOHA - (k7 * Fe3_NOHA + k8 * Fe3_NOHA)
Component Fe2_NOHA
  values: Fe2_NOHA = 0 micromolar
  d(Fe2_NOHA)/dtime = k7 * Fe3_NOHA + k_10 * Fe3_O2_NOHA + k_9 * Fe2 * NOHA - (k9 * Fe2_NOHA + k10 * Fe2_NOHA * O2)
Component Fe3_O2_NOHA
  values: Fe3_O2_NOHA = 0 micromolar
  d(Fe3_O2_NOHA)/dtime = k10 * Fe2_NOHA * O2 - (k11 * Fe3_O2_NOHA + k_10 * Fe3_O2_NOHA)
Component Fe3_NO
  values: Fe3_NO = 0 micromolar
  d(Fe3_NO)/dtime = k11 * Fe3_O2_NOHA - (k14 * Fe3_NO + k12 * Fe3_NO)
Component Fe2_NO
  values: Fe2_NO = 0 micromolar
  d(Fe2_NO)/dtime = k12 * Fe3_NO - k13 * Fe2_NO * O2
Component NO
  values: NO = 0 micromolar
  d(NO)/dtime = k14 * Fe3_NO
Component citrulline
  values: citrulline = 0 micromolar
  d(citrulline)/dtime = k11 * Fe3_O2_NOHA
Component NO3
  values: NO3 = 0 micromolar
  d(NO3)/dtime = k13 * Fe2_NO * O2
Component NOHA
  values: NOHA = 0 micromolar
  d(NOHA)/dtime = k8 * Fe3_NOHA + k9 * Fe2_NOHA - (k_8 * Fe3 * NOHA + k_9 * Fe2 * NOHA)
Component model_constants
  values: O2 = 172 micromolar, k1 = 0.1 second order rate constant, k_1 = 0.1 first order rate constant, k2 = 0.91 first order rate constant, k3 = 0.91 first order rate constant, k4 = 1.89 second order rate constant, k_4 = 11.4 first order rate constant, k5 = 2.58 second order rate constant, k_5 = 98 first order rate constant, k6 = 12.6 first order rate constant, k7 = 0.91 first order rate constant, k8 = 0.1 first order rate constant, k_8 = 0.1 second order rate constant, k9 = 11.4 first order rate constant, k_9 = 1.89 second order rate constant, k10 = 3.33 second order rate constant, k_10 = 89.9 first order rate constant, k11 = 29.4 first order rate constant, k12 = 0.91 first order rate constant, k13 = 0.033 second order rate constant, k14 = 53.9 first order rate constant

This is Theoretical analysis of biochemical pathways of nitric oxide release from vascular endothelial cells (CellML model).

Publication: PMID 16864000

Nitric oxide (NO) plays an essential role in a diverse range of physiological and pathological processes, including acting as a potent vasodilator. NO can be synthesised in a reaction catalysed by the enzyme nitric oxide synthase (NOS), of which there are three isoforms: neuronal NOS (nNOS or NOS1), inducible NOS (iNOS or NOS2), and endothelial NOS (eNOS or NOS3). The substrates required for NO synthesis include: L-arginine (Arg), oxygen (O2), and nicotinamide adenine dinucleotide phosphate (NADPH). Once NO is synthesised in the vasculature, it diffuses into the smooth muscle of the blood vessel walls, resulting in muscle relaxation and vasodilation. As such, NO derived from NOS3 has been considered as the main regulator of vascular tone. However, despite its physiological importance, there is a general lack of data on NO production and how its distribution changes around arterioles under different oxygen conditions, mainly due to experimental limitations.
In the study described here in CellML, Kejing Chen and Aleksander Popel have focused on NO production catalysed by eNOS in particular, and they have developed a mathematical model to capture the characteristics of this biochemical pathway. A schematic diagram of the reactions included in this model is outlined in the figure below.
The complete original paper reference is cited below:
Theoretical analysis of biochemical pathways of nitric oxide release from vascular endothelial cells, Kejing Chen and Aleksander S. Popel, 2006, Free Radical Biology and Medicine , 41, 668-680. (Full text and PDF versions of the article are available to journal subscribers on the Free Radical Biology and Medicine website.) PubMed ID: 16864000